Mpc2 (MGI:MGI:1917706)
Organism: Mus musculus
Type: Gene Ontology causal activity model

Annotated activities:
- Mpc2 acts causally upstream of or within pyruvate import into mitochondria [PMID 22628554]
- Mpc2 acts causally upstream of or within pyruvate decarboxylation to acetyl-CoA [PMID 22628558]
- Mpc2 acts causally upstream of or within positive regulation of insulin secretion involved in cellular response to glucose stimulus [PMID 24910426]
Other statements:
- Mpc2 (contributes to pyruvate transmembrane transporter activity) [PMID 22628554]
- Mpc2 (located in mitochondrion (part of brain)) [PMID 14651853]
- Mpc2 (located in mitochondrion (part of liver)) [PMID 14651853]
- Mpc2 (located in mitochondrion (part of metanephros)) [PMID 14651853]
- Mpc2 (located in mitochondrion) [PMID 18614015]